# Sulfadiazine
KEGG compound C07658

## Properties
- Formula: C10H10N4O2S
- Exact mass: 250.0524
- Mol weight: 250.28

## Comment
- Same as: D00587

## Cross-references
- CAS: 68-35-9
- PubChem: 9860
- NIKKAJI: J1.418D
